J27644
Type: synthetic organic

Targets:
1. histone deacetylase 1 [HDAC1] (inhibitor, inhibition; pIC50 6.6; human; PMID 37463500)
2. histone deacetylase 6 [HDAC6] (inhibitor, inhibition; pIC50 7.5; human; PMID 37463500)
3. histone deacetylase 8 [HDAC8] (inhibitor, inhibition; pIC50 6.8; human; PMID 37463500)